Riboflavin biosynthesis in Clostridium kluyveri (strain ATCC 8527 / DSM 555 / NBRC 12016 / NCIMB 10680 / K1)

Class: Cofactor biosynthesis

Sub-pathway: riboflavin from 2-hydroxy-3-oxobutyl phosphate and 5-amino-6-(D-ribitylamino)uracil
Step 1 of 2: 6,7-dimethyl-8-ribityllumazine synthase, gene ribH (CKL_2166), UniProt A5MZ82, EC 2.5.1.78
  (2S)-2-hydroxy-3-oxobutyl phosphate + 5-amino-6-(D-ribitylamino)uracil = 6,7-dimethyl-8-(1-D-ribityl)lumazine + phosphate + 2 H2O + H(+) [RHEA:26152]
  Function: Catalyzes the formation of 6,7-dimethyl-8-ribityllumazine by condensation of 5-amino-6-(D-ribitylamino)uracil with 3,4-dihydroxy-2-butanone 4-phosphate. This is the penultimate step in the biosynthesis of riboflavin.
  Evidence for the pathway: by sequence model
